Curated chemical-gene interactions, Comparative Toxicogenomics Database
Organism: Kryptolebias marmoratus

The compound results in increased expression of mRNA:
- MRAS, RRAS, RRAS2 (PMID 19000778)
- CYP19A1B (PMID 16707107)
- CYP1A (PMID 16023680)
- NRAS (PMID 18248853)

The compound results in decreased expression of mRNA:
- AR, ESR1, ESR2 (PMID 16759644)
- CYP19A1A (PMID 16707107)

Compound: 4-nonylphenol (MeSH C041594)
